MNXR103728: RE2849

Reaction: 5 superoxide + 3 (4Z,7Z,10Z,13Z,16Z,19Z)-docosahexaenoate = 3 7-peroxy-docosahexaenoate + 4 H2O
Not balanced or not checked.
Compounds:
- superoxide (MNXM1107906; chebi:18421), O2, charge -1, SMILES [O][O-]
- (4Z,7Z,10Z,13Z,16Z,19Z)-docosahexaenoate (MNXM7161; chebi:77016), C22H31O2, charge -1, SMILES CC/C=C\C/C=C\C/C=C\C/C=C\C/C=C\C/C=C\CCC(=O)[O-]
- 7-peroxy-docosahexaenoate (MNXM164389; biggM:CE6426), C22H31O4, charge -1, SMILES CC/C=C/C/C=C/CC/C=C/C=C/C/C=C(/C/C=C/CCC(=O)[O-])OO
- H2O (WATER; mnx:WATER), H2O, charge 0, SMILES [H]O[H]

The same reaction in each source database:
- BiGG RE2849C (RE2849): 4 H2O H2O + 3 7-peroxy-docosahexaenoate = 5 H+ + 5 Superoxide anion + 3 Cervonic acid, C22:6 n-3
- VMH RE2849C: 5 h + 5 superoxide + 3 cervonic acid, C22:6 n-3 => 4 Water + 3 7-peroxy-docosahexaenoate
